Organism: Pseudomonas aeruginosa PAO1
General function: transport, sulfur compound metabolic process
Specific function: transporter activity

Protein: conserved hypothetical protein (PA3445)